Polypeptide chain elongation in Escherichia coli O7:K1 (strain IAI39 / ExPEC)

Class: Protein biosynthesis

Member: Elongation factor P, gene efp (ECIAI39_4612), UniProt B7NTK6
  Location: Cytoplasm
  Function: Involved in peptide bond synthesis. Alleviates ribosome stalling that occurs when 3 or more consecutive Pro residues or the sequence PPG is present in a protein, possibly by augmenting the peptidyl transferase activity of the ribosome. Modification of Lys-34 is required for alleviation.
  Evidence for the pathway: by sequence model
Member: Elongation factor protein EfpL, gene efpL (ECIAI39_2312), UniProt B7NMY6
  Location: Cytoplasm
  Function: Involved in peptide bond synthesis. Alleviates ribosome stalling at di-proline-containing sequences; in rare cases stalled nascent peptides lacking di-Pro can also be rescued.
  Evidence for the pathway: by sequence model
